Reaction: H2O + L-Phenylalanine ethyl ester <-> Ethanol + L-Phenylalanine (SABIO-RK)

Sus scrofa: carboxylesterase (EC 3.1.1.1), Q29550. Source: Nucleoside ester prodrug substrate specificity of liver carboxylesterase (PMID 16223870).
  L-Phenylalanine ethyl ester + H2O => L-Phenylalanine + Ethanol; tissue liver; pH 7.4, 37 °C; concentration(L-Phenylalanine ethyl ester) 7.8e-05 to 0.005 M, Km(L-Phenylalanine ethyl ester) 0.00118 ± 6e-05 M, concentration(unknown compound) 0.00069 mg/ml, kcat 63.62 ± 0.9083 s^-1, kcat/Km(L-Phenylalanine ethyl ester) 5.392e+04 M^-1 s^-1, Vmax 0.1977 ± 4.533e-05 mol s^-1 g^-1